FAM83H (Homo sapiens): relations recorded in Comparative Toxicogenomics Database
Gene-to-gene relations here were derived automatically, often by joining two papers through a shared chemical. They need not mean that one gene acts on the other.

FAM83H has its expression controlled by INS [PMID 28628672].
FAM83H is affected by (+)-catechin [PMID 24763279]; 3,3',5-triiodo-L-thyronine [PMID 23397585]; 3-isobutyl-1-methyl-7H-xanthine [PMID 28628672]; 4,4'-sulfonyldiphenol [PMID 28628672]; Arsenic [PMID 25304211]; FR900359 [PMID 37730182]; acrylamide [PMID 32763439]; aflatoxin B1 [PMID 19770486, 21641981]; benzo[a]pyrene [PMID 19770486, 21632981, 27901495]; bis(2-chloroethyl) sulfide [PMID 19845377]; bisphenol A [PMID 28628672, 30816183, 32156529, 33221593, 34585602, 36232920]; butan-1-ol [PMID 29432896]; caffeine [PMID 35688186]; calcitriol [PMID 26485663]; cisplatin [PMID 27392435]; coumarin [PMID 35688186]; dexamethasone [PMID 28628672]; dicrotophos [PMID 28302478]; indometacin [PMID 28628672]; paracetamol [PMID 21420995]; rotenone [PMID 29955902]; sunitinib [PMID 31533062]; urethane [PMID 28818685]; valproic acid [PMID 23179753, 29154799].